MNXR201216: reaction in the MetaNetX namespace

Reaction: spermidine (MNXM124) + acrolein (MNXM2345) = spermine monoaldehyde (MNXM162716)
Mass and charge balanced.

The same reaction in each source database:
- Rhea 69152: spermine monoaldehyde = acrolein + spermidine
